Effect of Oxidative Stress on Diaphragm Dysfunction and Exercise Intervention in Chronic Obstructive Pulmonary Disease
Effect of Oxidative Stress on Diaphragm Dysfunction and Exercise Intervention in Chronic Obstructive Pulmonary Disease. Bingzhi Zhang, et al. Front Physiol. 2021;12:684453. PMC8215263, F1

The mechanism of exercise on oxidative stress of the diaphragm in COPD. Exercise may reduce ROS production, regulate diaphragm oxidative stress level, and improve diaphragm structure and dysfunction in COPD through: (1) activating the NRF2 signaling pathway and upregulating HO-1 and other antioxidant enzymes; (2) inhibiting the activity of NOX and reducing the expression of TNF; and (3) activating the mitochondrial-related AMPK/PGC-1α/UCP2 pathway. HO-1, heme oxygenase-1; NOX, NADPH oxidase; TNF, tumor necrosis factor; ROS, reactive oxygen species; AMPK, AMP-activated protein kinase; PGC-1α, peroxisome proliferator-activated receptor gamma coactivator-1α; UCP2, uncoupling protein 2.

Possible Homo sapiens genes, matched automatically to the figure's text: TNF, UCP2, COPD
